ZUP1 (zinc finger with UFM1-specific peptidase domain)
Signalling relations curated in SPIKE. Organism: Homo sapiens.

- Interacts with: SHCBP1 (IP) [PMID 16189514]